# Zur regulon

Organism: Novosphingobium aromaticivorans DSM 12444
Source: RegPrecise 3
Regulator type: Transcription factor
Regulation mode: repressor
Size: 2 genes in 2 operons
Method: comparative genomics reconstruction; positions are relative to the first gene's start codon

Regulated operons:
- PF03203. Site: ACTATGTAACATTATAACATAAA at -35 (score 5.5). Genes: PF03203 (Saro_3289): MerC-like membrane protein.
- omr. Site: GATATGTTATCTTGTAACATGAC at -109 (score 5.6). Genes: omr (Saro_0754): Predicted zinc-regulated TonB-dependent outer membrane transporter.

Biological process: Zinc homeostasis
Effector: Zinc ion, (Zn2+)
Regulator family: FUR
Regulator locus tag: Saro_0159
Regulog: Zur - Sphingomonadales
